Subunit: TXNL4B
Organism: Homo sapiens

Complexes listed under this subunit:
TXNL4B x2 [PDB; PDB:3gix, PDB:4in0]